Organism: Escherichia coli K-12 MG1655
General function: translation

Gene Ontology:
Function: ribosome; structural constituent of ribosome; translation

Protein: 50S ribosomal protein L36 2 (ykgO, b4506, UniProt Q2EEQ2)